Caption: Follow through of signalling pathways stimulated by IFNG (6a) and FASLG (6b). The signalling events following the input signals of IFNG and FASLG have been highlighted on the entire map in lilac and orange, respectively. The nodes activated or directly affected by FASLG or IFN-gamma binding to their receptors are coloured and the interaction edges and gates are also highlighted. Nodes and edges not directly downstream of the FASLG or IFNG signalling are shown in grey. This figure demonstrates inputs into the pathway can clearly be followed to the expected outcome events. In the case of IFNG-input, gene transcription is the resulting event, and in the case of FASLG, apoptosis. Furthermore these examples clearly depict the interactions of the pathway can be followed logically and do not result in unexpected crosstalk.
Paper: A logic-based diagram of signalling pathways central to macrophage activation. Sobia Raza, et al. BMC Syst Biol. 2008;2:36-36. PMC2383880, F6
Pathway figure: Follow through of signalling pathways stimulated by IFNG (6a) and FASLG (6b)
